Organism: Drosophila melanogaster (Fruit fly)

Member: GPI mannosyltransferase 3, gene PIG-B, UniProt Q9VZM5, EC 2.4.1.-
  Location: Endoplasmic reticulum membrane; Multi-pass membrane protein
  Function: Mannosyltransferase involved in glycosylphosphatidylinositol-anchor biosynthesis. Transfers the third alpha-1,2-mannose to Man2-GlcN-acyl-PI during GPI precursor assembly (By similarity).
Member: Putative GPI-anchor transamidase, gene PIG-K, UniProt Q8T4E1, EC 3.-.-.-
  Function: Mediates GPI anchoring in the endoplasmic reticulum, by replacing a protein's C-terminal GPI attachment signal peptide with a pre-assembled GPI. During this transamidation reaction, the GPI transamidase forms a carbonyl intermediate with the substrate protein (By similarity).
Member: GPI mannosyltransferase 2, gene PIG-V, UniProt Q9V7W1, EC 2.4.1.-
  Location: Endoplasmic reticulum membrane; Multi-pass membrane protein
  Function: Mannosyltransferase involved in glycosylphosphatidylinositol-anchor biosynthesis. Transfers the second mannose to the glycosylphosphatidylinositol during GPI precursor assembly. Required for the GPI-mediated endoplasmic reticulum exit and proper targeting to the cell surface of chp. Required for GPI-mediated membrane attachment of chp, qsm and Cont. Essential for microvillar stability in the rhabdomere.
Member: GPI mannosyltransferase 4, gene PIG-Z, UniProt Q8MT80, EC 2.4.1.-
  Location: Endoplasmic reticulum membrane; Multi-pass membrane protein
  Function: Mannosyltransferase involved in glycosylphosphatidylinositol-anchor biosynthesis. Transfers a fourth mannose to some trimannosyl-GPIs during GPI precursor assembly (By similarity).

Pathway: glycosylphosphatidylinositol-anchor biosynthesis (glycolipid biosynthesis) in Drosophila melanogaster (Fruit fly).
